WP5218 (SBML model, repository wikipathways/SARS-CoV-2-WikiPathways) (part 1 of 2)
Converted automatically from a diagram. The converter did not recognize some arrows, so a reaction below may stand for an inhibition or another kind of link.

Dendriti Follicular and extrafollicular B cell activation in the lymph node. Extrafollicular B cell activation by SARS-CoV-2
[CONVERSION:cb0fe] Interaction is not connected [STIMULATION:ec2cd] Invalid interaction type. [TBAR:iddb3fe50c] Invalid interaction type. [MODIFICATION:id39e9aeb3] Invalid interaction type. [STIMULATION:idee2d3f37] Invalid interaction type. [TBAR:idadf3fe89] Invalid interaction type. [LINE:f0b2d] Invalid interaction type. [TBAR:c2e0c] Invalid interaction type. [STIMULATION:e2944] Invalid interaction type. [TBAR:c2776] Invalid interaction type. [MODIFICATION:d935e] Invalid interaction type. [STIMULATION:c8362] Invalid interaction type. [STIMULATION:ide4585369] Invalid interaction type. [MODIFICATION:c4b66] Invalid interaction type. [STIMULATION:d17a5] Invalid interaction type. [MODIFICATION:bed59] Invalid interaction type. [STIMULATION:e6061] Invalid interaction type. [TBAR:b1ed6] Invalid interaction type. [LINE:f6c19] Invalid interaction type. [MODIFICATION:d533e] Invalid interaction type. [MODIFICATION:da6ab] Invalid interaction type. [MODIFICATION:id8b549d69] Invalid interaction type. [TBAR:id3d0001af] Invalid interaction type. [STIMULATION:id9ce97bca] Invalid interaction type. [STIMULATION:id92c8964b] Invalid interaction type. [STIMULATION:ced24] Invalid interaction type. [TBAR:cac48] Invalid interaction type. [TBAR:c1f28] Invalid interaction type. [LINE:c3f41] Invalid interaction type. [MODIFICATION:c7c9a] Invalid interaction type. [LINE:d535d] Invalid interaction type. [STIMULATION:ae065] Invalid interaction type. [MODIFICATION:aaa1d] Invalid interaction type. [TBAR:id3b9d45a7] Invalid interaction type. [LINE:e08f4] Invalid interaction type. [STIMULATION:ida4584764] Invalid interaction type. [STIMULATION:c4a12] Invalid interaction type. [STIMULATION:c4a13] Invalid interaction type. [B cell:e2463] Shape can not be part of reaction. Tranforming to Unknown [Dendritic cell:ee14b] Shape can not be part of reaction. Tranforming to Unknown [B cell:b74fd] Shape can not be part of reaction. Tranforming to Unknown [T cell:d1094] Shape can not be part of reaction. Tranforming to Unknown [iNKT cell:ecc6e] Shape can not be part of reaction. Tranforming to Unknown [plasmablast:f890d] Shape can not be part of reaction. Tranforming to Unknown [auto- antibody:cb7c7] Shape can not be part of reaction. Tranforming to Unknown [Follicular dendritic cell:be609] Shape can not be part of reaction. Tranforming to Unknown [Tfh cell :fc528] Shape can not be part of reaction. Tranforming to Unknown [Memory B cell:ee5c7] Shape can not be part of reaction. Tranforming to Unknown [plasmablast:c890f] Shape can not be part of reaction. Tranforming to Unknown [DN2 B cell:a4e0f] Shape can not be part of reaction. Tranforming to Unknown [plasmablast:eb1d4] Shape can not be part of reaction. Tranforming to Unknown [B cell :ef5a4] Shape can not be part of reaction. Tranforming to Unknown [auto- antibody:cc748] Shape can not be part of reaction. Tranforming to Unknown [plasma cell:a32a6] Shape can not be part of reaction. Tranforming to Unknown [Tfh cell:e285d] Shape can not be part of reaction. Tranforming to Unknown [B cell:e5e21] Shape can not be part of reaction. Tranforming to Unknown [-:-] Miriam data (PUBMED: 33326765) for ec2cd already exists. Ignoring... [-:-] Miriam data (PUBMED: 33326765) for ec2cd already exists. Ignoring... [ReducedPhysicalStimulationReaction:ec2cd] Reaction should contain only one reactant and one product. [HeterodimerAssociationReaction:id28e4c107] Reaction should contain at least 2 reactants. GraphId: id28e4c107 [HeterodimerAssociationReaction:fbbc4] Reaction should contain at least 2 reactants. GraphId: fbbc4 [-:-] Miriam data (PUBMED: 30874345) for id381d2378 already exists. Ignoring... [HeterodimerAssociationReaction:ida1247f8d] Reaction should contain at least 2 reactants. GraphId: ida1247f8d [HeterodimerAssociationReaction:f4882] Reaction should contain at least 2 reactants. GraphId: f4882 [HeterodimerAssociationReaction:id3bc6dbf7] Reaction should contain at least 2 reactants. GraphId: id3bc6dbf7 [HeterodimerAssociationReaction:id31c40a52] Reaction should contain at least 2 reactants. GraphId: id31c40a52 [HeterodimerAssociationReaction:id40f58628] Reaction should contain at least 2 reactants. GraphId: id40f58628 [HeterodimerAssociationReaction:e5f03] Reaction should contain at least 2 reactants. GraphId: e5f03

Compartments: Dendritic 
cell (size 1); T cell - B cell border (size 1); Extrafollicular area (size 1); comp_3 (size 1); Macrophage (size 1); Follicle  (size 1); default (size 1)

Species
- S [T cell - B cell border]: symbol species_0; initial 0; UniProt P0DTC2 S. Spike protein
- BAFF [Follicle ]: symbol species_1; initial 0; UniProt Q9Y275 TNFSF13B. B cell activating factor (BAFF)
- CD40L [comp_3]: symbol species_2; initial 0; UniProt P29965 CD40LG. tumor necrosis factor (TNF) family member
- T cell [T cell - B cell border]: symbol species_3; initial 0
- IgM [Follicle ]: symbol species_4; initial 0
- S [Dendritic 
cell]: symbol species_5; initial 0; UniProt P0DTC2 S. Spike protein
- CCL19 [default]: symbol species_6; initial 0; Ensembl ENSG00000172724
- SYK [default]: symbol species_7; initial 0; Ensembl ENSG00000165025
- B cell [Follicle ]: symbol species_8; initial 0. Bcl6-expressing germinal centre B cell known as centroblasts and centrocytes. They mediate antibody diversification, selection and production. Within GC, activated B cells that undergo somatic hypermutation and class switch recombination require antigen for survival signals, to enhance affinity maturation and for the formation of memory and effector B cells.
- MS4A1 [T cell - B cell border]: symbol species_9; initial 0; Ensembl ENSG00000156738. MS4A1/CD20
- ICOSL [comp_3]: symbol species_10; initial 0; Ensembl ENSG00000160223. ICOSL - inducible T-cell co-stimulator ligand, also known as ICOSLG When GC competition proceeds without ICOSL, selection of high-affinity variants in otherwise normal GC reactions is impaired.
- CD40L [Follicle ]: symbol species_11; initial 0; UniProt P29965 CD40LG
- PTPRC [T cell - B cell border]: symbol species_12; initial 0; Ensembl ENSG00000081237. CD45
- TBET [T cell - B cell border]: symbol species_13; initial 0; Ensembl ENSG00000073861. TBX21/TBET is expressed in high amounts by DN2 B cells but also aNAV.
- caa8d [Follicle ]: symbol species_14; initial 0
- IL12 [T cell - B cell border]: symbol species_15; initial 0; Ensembl ENSG00000168811. IL-12 regulates humoral immunity by strongly inhibiting TFH differentiation. In vitro, it induces IFNγ and IL-21 in human T cells. (IL12A)
- CXCR4 [comp_3]: symbol species_16; initial 0; Ensembl ENSG00000121966. The increased expression of the chemokine receptor CXCR4 indicates that the B cell will enter the extrafollicular pathway.
- IgG [T cell - B cell border]: symbol species_17; initial 0
- PAX5 [T cell - B cell border]: symbol species_18; initial 0; Ensembl ENSG00000196092. PAX5 is a dual function activator and suppressor and is required for germinal center formation. PAX5 along with Bach2 and Bcl6 stabilize The GC B cell state while antagonizing plasma cell differntiation.
- Blimp1 [Follicle ]: symbol species_19; initial 0; Ensembl ENSG00000057657. PRDM1/Blimp1
- α-GalCer [T cell - B cell border]: symbol species_20; initial 0. α-galactosylceramide
- TNF-α [comp_3]: symbol species_21; initial 0; UniProt P01375 TNF
- EBI2 [comp_3]: symbol species_22; initial 0; Ensembl ENSG00000169508. EBI2 or GPR183 is highly expressed in B cells and is increased following their activation. EBI2 is required for the proper localization to inter- and outer-follicular niches of B cells following T-dependent antibody response. EBI2 is downregulated when B cells differentiate into GC cells. Lack of EBI2 correlates with reduced T-dependent antibody response. Differentiation between germinal center and extrafollicular-destined B cells occurs during this process of acivation through the expression of EBI2. Loss of EBI2 --> GC incorporation persistance of EBI2 receptor --> integration of activated B
- CXCR5 [Follicle ]: symbol species_23; initial 0; Ensembl ENSG00000160683
- SELL [T cell - B cell border]: symbol species_24; initial 0; Ensembl ENSG00000188404. homing receptor CD62L (SELL)
- CD40 [comp_3]: symbol species_25; initial 0; Ensembl ENSG00000101017
- Tfh cell  [comp_3]: symbol species_26; initial 0. T follicular helper cell - a special CD4+ T subset. The T-B border already contains early Tfh cells that express the co-stimulatory receptor ICOS, the chemokine receptor CXC5, the inhibitory receptor PD1 and the transciption factor Bcl6.
- TNF-α [T cell - B cell border]: symbol species_27; initial 0; UniProt P01375 TNF
- CD21 [Follicle ]: symbol species_28; initial 0; Ensembl ENSG00000117322. CR2 or CD21
- c-Maf [comp_3]: symbol species_29; initial 0; UniProt O75444 MAF. musculoaponeurotic fibrosarcoma (c-Maf)
- IRF4 [T cell - B cell border]: symbol species_30; initial 0; Ensembl ENSG00000137265. Induction of high concentration of IRF4 after B cell activation drives the rapid generation of plasmablasts. On the contrary, low concentrations of IRF4 may enable sustained expression of AID, CSR, and GC B cell response.
- CXCR4 [T cell - B cell border]: symbol species_31; initial 0; Ensembl ENSG00000121966. CXCR4 is expressed by plasmablasts. It is assumed that CXCR4 is responisble for residing of the plasmablasts in the extrafollicular foci. Plasmablasts deficient in CXCR4 fail to migrate to normal sites of antibody.
- IgG [Follicle ]: symbol species_32; initial 0
- plasmablast [Follicle ]: symbol species_33; initial 0. short lived plasmablast
- PAX5 [Follicle ]: symbol species_34; initial 0; Ensembl ENSG00000196092. PAX5 is a dual function activator and suppressor and is required for germinal center formation. PAX5 along with Bach2 and Bcl6 stabilize The GC B cell state while antagonizing plasma cell differntiation.
- ISG15 [default]: symbol species_35; initial 0; Ensembl ENSG00000187608. ISG15 acts as a chemoattractant for neutrophils. ISG15 is an autoimmune feature in autoimmune of memory-like B cells in SLE.
- CD1d [T cell - B cell border]: symbol species_36; initial 0; UniProt P15813 CD1D. Antigen-presenting glycoprotein CD1d
- BTLA [comp_3]: symbol species_37; initial 0
- CCR7 [T cell - B cell border]: symbol species_38; initial 0; Ensembl ENSG00000126353. Reduction of CCR7 expression (along with increased expression of CXCR5) Th cells migrate to the T-B border, to aid in humoral response.
- DN2 B cell [comp_3]: symbol species_39; initial 0. Double negative type 2 B cell - B cell that undergo class switching but lack expression of IgD and the memory marker CD27. They are a unique type of memory B cells which are expanded in a variety of diseases, particularly autoimmune diseases and contribute to pathogenesis. DN2 B cells are located in the extrafollicular space and differentiate into plasma cells. They are closely related t activated naive B cells (aNAV) and are considered to be the intermediate step between aNAV and PCs.
- CD11c [comp_3]: symbol species_40; initial 0; Ensembl ENSG00000140678. DCs in the medullary cords or the T zone of the lymph nodes express high amounts of CD11c. CD11c forms a heterodimer with CD18
- AID [Follicle ]: symbol species_41; initial 0; UniProt Q9GZX7 AICDA. activation-induced cytidine deaminase (AID) - enzyme required for both SHM and isotype switching. AID is expressed and active in non-GC proliferating B cells.
- IL-21 [Follicle ]: symbol species_42; initial 0; UniProt Q9HBE4 IL21
- IL-2 [T cell - B cell border]: symbol species_43; initial 0; Ensembl ENSG00000109471
- IL-6 [comp_3]: symbol species_44; initial 0; Ensembl ENSG00000136244. IL-6 mainly promotes differentiation of antigen-specific B cells to plasmablasts.
- IgM [T cell - B cell border]: symbol species_45; initial 0
- B cell [comp_3]: symbol species_46; initial 0. activated naive B cell (aNAV)
- EBI3 [default]: symbol species_47; initial 0; Ensembl ENSG00000105246
- IFN-γ
 [T cell - B cell border]: symbol species_48; initial 0; UniProt P01579 IFNG
- S [Macrophage]: symbol species_49; initial 0; UniProt P0DTC2 S. Spike protein
- CD69 [Follicle ]: symbol species_50; initial 0; Ensembl ENSG00000110848. Upon encounter with their cognate antigen, B cells rapidly upregulate CD69. CD69 is an inhibitor the lymphoid egress , mediating receptor S1P1 and resulting in secondary lymphoid organ retention.
- XBP1 [T cell - B cell border]: symbol species_51; initial 0; Ensembl ENSG00000100219
- BACH2 [Follicle ]: symbol species_52; initial 0; Ensembl ENSG00000112182. Stabilizes GC B cells while aantagonizing plasma cell differeentiation.
- CD40L [default]: symbol species_53; initial 0; UniProt P29965 CD40LG
- CD11c [T cell - B cell border]: symbol species_54; initial 0; Ensembl ENSG00000140678. DCs in the medullary cords or the T zone of the lymph nodes express high amounts of CD11c. CD11c forms a heterodimer with CD18
- plasmablast [T cell - B cell border]: symbol species_55; initial 0. short lived plasmablast
- iNKT cell [T cell - B cell border]: symbol species_56; initial 0. invariant natural killer T cell - a specialized subset of classical αβ T lymphocytes
- IgG
 [Extrafollicular area]: symbol species_57; initial 0
- b17f9 [comp_3]: symbol species_58; initial 0
- auto-
antibody [T cell - B cell border]: symbol species_59; initial 0
- ICOS [comp_3]: symbol species_60; initial 0; Ensembl ENSG00000163600
- IL-21 [T cell - B cell border]: symbol species_61; initial 0; UniProt Q9HBE4 IL21. IL21 stimulates DN2 B cell differentiation into PCs.
- IL-21 [T cell - B cell border]: symbol species_62; initial 0; UniProt Q9HBE4 IL21
- ea86e [T cell - B cell border]: symbol species_63; initial 0
- CD18 [comp_3]: symbol species_64; initial 0; Ensembl ENSG00000160255
- ETS1 [T cell - B cell border]: symbol species_65; initial 0; Ensembl ENSG00000134954. DN2 B cells and aNAV B cells express the lowest amounts of ETS1. ETS1 inhibits PC differentiation. Deficiency of ETS1 may cause extrafollicular accumulation of autoreactive plasma cells.
- PRDM1 [T cell - B cell border]: symbol species_66; initial 0; Ensembl ENSG00000057657
- NEAT1 [T cell - B cell border]: symbol species_67; initial 0; Ensembl ENSG00000245532
- Compl. C4-A [Follicle ]: symbol species_68; initial 0; UniProt P0C0L4 C4A
- IL-21 [default]: symbol species_69; initial 0; UniProt Q9HBE4 IL21
- PTCRA [comp_3]: symbol species_70; initial 0; Ensembl ENSG00000171611. Pre T-cell antigen receptor alpha, pT-alpha, pTa (pT-alpha-TCR)
- BCR [comp_3]: symbol species_71; initial 0; Ensembl ENSG00000186716
- AID [T cell - B cell border]: symbol species_72; initial 0; UniProt Q9GZX7 AICDA. activation-induced cytidine deaminase (AID) - enzyme required for both SHM and isotype switching. AID is expressed and active in non-GC proliferating B cells.
- N [Dendritic 
cell]: symbol species_73; initial 0; UniProt P0DTC9 N. Nucleocapsid protein, N
- FcRL5 [comp_3]: symbol species_74; initial 0; Ensembl ENSG00000143297
- SAP
 [comp_3]: symbol species_75; initial 0
- Somatic Hypermutation  [T cell - B cell border]: symbol species_76; initial 0
- plasma cell [T cell - B cell border]: symbol species_77; initial 0. extrafollicular IgM-secreting plasmablast
- IL-21 [comp_3]: symbol species_78; initial 0; UniProt Q9HBE4 IL21. IL-21 promotes both EF and GC responses and is therefore considered to be a stimulator of B cell response.
- MFGE8 [Follicle ]: symbol species_79; initial 0; Ensembl ENSG00000140545. Mfge8 or FDC-M1
- CD22 [T cell - B cell border]: symbol species_80; initial 0; Ensembl ENSG00000012124
- Memory B 
cell [T cell - B cell border]: symbol species_81; initial 0. long-lived memory B cell. IgG-expressing memory B cells rapidly generate antibody-secreting plasmablasts, whereas IgM-expressing memory B cells initiate a secondary germinal centre reaction.
- CXCL12 [T cell - B cell border]: symbol species_82; initial 0; Ensembl ENSG00000107562. CXCL12 is expressed in the medullary cords of the lymph nodes and in the bone marrow.
- CR1 [default]: symbol species_83; initial 0; Ensembl ENSG00000203710. CR1 (CD35)
- IGHV4-34 [default]: symbol species_84; initial 0; Ensembl ENSG00000211956
- CD80 [default]: symbol species_85; initial 0; Ensembl ENSG00000121594
- TLR4 [T cell - B cell border]: symbol species_86; initial 0; Ensembl ENSG00000136869
- CXCR5 [comp_3]: symbol species_87; initial 0; Ensembl ENSG00000160683. the chemokine receptor CXCR5 is increasingly expressed upon follicle entry via the CXCL13 gradient.
- IL-4 [default]: symbol species_88; initial 0; Ensembl ENSG00000113520
- Follicular 
dendritic cell [Follicle ]: symbol species_89; initial 0. Follicular dendritic cells are a major reservoir for antigen, crucial for the formation of germinal centers. They are the major source of the B cell attractant CXCL13). In addition, they are the source of B cell activating factor (BAFF) and the cytokines IL-6 and IL-10, which modulate the differentiation of B cells and T follicular helper cells within the germinal center.
- CRP [T cell - B cell border]: symbol species_90; initial 0; Ensembl ENSG00000132693. C-reactive protein (CRP), an acute phase reactant in the IL-6 pathway commonly used as a biomarker of COVID-19 severity.
- CCR7 [Extrafollicular area]: symbol species_91; initial 0; Ensembl ENSG00000126353. Increased expression of the CCR7 receptor indicates the interaction of B cells with the antigens. In B cells that lack CCR7, antigen engagement fails to cause movement to the T zone. CCR7 interacts with the chemokines CCL19 and CCL21.
- CD40 [Follicle ]: symbol species_92; initial 0; Ensembl ENSG00000101017
- Compl. C3 [Follicle ]: symbol species_93; initial 0; UniProt P01024 C3. Complement C3
- STAT5A [comp_3]: symbol species_94; initial 0; Ensembl ENSG00000126561
- IGHV4-34 [comp_3]: symbol species_95; initial 0; Ensembl ENSG00000211956
- MHCII [comp_3]: symbol species_96; initial 0
- cca67 [Follicle ]: symbol species_97; initial 0
- CXCL13 [comp_3]: symbol species_98; initial 0
- CD1d [comp_3]: symbol species_99; initial 0; UniProt P15813 CD1D. Antigen-presenting glycoprotein CD1d
- Class switch recombination
 [T cell - B cell border]: symbol species_100; initial 0
- Tfh cell [Follicle ]: symbol species_101; initial 0. Early TFH cells become germinal centre TFH cells by entering a Bcl-6 dependent genetic modifcation.
- IL6  [comp_3]: symbol species_102; initial 0; UniProt Q75MH2
- TLR7 [T cell - B cell border]: symbol species_103; initial 0; Ensembl ENSG00000196664
- IL-6 [Follicle ]: symbol species_104; initial 0; Ensembl ENSG00000136244. IL-6 mainly promotes differentiation of antigen-specific B cells to plasmablasts.
- ZEB2 [T cell - B cell border]: symbol species_105; initial 0; Ensembl ENSG00000169554. ZEB2 is a transcription factor that is highly expressed in DN2 cells and aNAV cells. ZEB2 cooperatively acts with T-bet to promote effector differentiation and inhibit memory differentiation in cytotoxic T cells.
- CD82 [default]: symbol species_106; initial 0; Ensembl ENSG00000085117
- PD1 [comp_3]: symbol species_107; initial 0. inhibitory receptor
- CD19 [T cell - B cell border]: symbol species_108; initial 0; Ensembl ENSG00000177455
- ICOSL [Follicle ]: symbol species_109; initial 0; Ensembl ENSG00000160223. ICOSL - inducible T-cell co-stimulator ligand, also known as ICOSLG When GC competition proceeds without ICOSL, selection of high-affinity variants in otherwise normal GC reactions is impaired.
- CCR7 [comp_3]: symbol species_110; initial 0; Ensembl ENSG00000126353. Increased expression of the CCR7 receptor indicates the interaction of B cells with the antigens. CCR7 interacts with the chemokines CCL19 and CCL21
- IL-4 [comp_3]: symbol species_111; initial 0; Ensembl ENSG00000113520
- IgM
 [Extrafollicular area]: symbol species_112; initial 0
- CD79A [default]: symbol species_113; initial 0; Ensembl ENSG00000105369
- BCL6 [Follicle ]: symbol species_114; initial 0; Ensembl ENSG00000113916. Follicular pathway leads to Bcl6-expressing germinal center B cells known as centroblasts and centrocytes. Bcl6 is a transcriptional repressor that inhibits the diffenertiation towarrds plasmablasts by repressing Blimp1
- BCL6 [comp_3]: symbol species_115; initial 0; Ensembl ENSG00000113916. transcription factor; critical regulator of Tfh differentiation. Lack of Bcl6 in CD4+T cells leads to inability to differentiate into Tfh cells.
- N [Macrophage]: symbol species_116; initial 0; UniProt P0DTC9 N. Nucleocapsid protein, N
- ISG15 [T cell - B cell border]: symbol species_117; initial 0; Ensembl ENSG00000187608. ISG15 acts as a chemoattractant for neutrophils. PBs that secrete ISG15 are a proinflammatory feature in autoimmune diseases like SLE.
- IL-4 [T cell - B cell border]: symbol species_118; initial 0; Ensembl ENSG00000113520. IL6, IL4 and BAFF are predominantly produced by innate immune cells and promote B cell differentiation into plasmablasts. Dysregulation of B cells may therefore be caused by the innate response.
- APRIL [Follicle ]: symbol species_119; initial 0; Ensembl ENSG00000161955. TNFSF13/APRILstimulates AID induction independently of CD40.
- plasmablast [T cell - B cell border]: symbol species_120; initial 0. extrafollicular IgM-secreting plasmablast- Successful migration of plasmablasts to their site of extrafollicular growth is partially influenced by the downregulation of CXCR5 and CCR7, which decreases their responsiveness to follicular and T-zone chemokines (CXCL13, CCL19, and CCL21). Plasmablasts are suspected to be direct actors in SARS-CoV-2 pathologgy.